EC 3.2.1.21: beta-glucosidase (BRENDA) (part 15 of 32)
Reaction: Hydrolysis of terminal, non-reducing beta-D-glucosyl residues with release of beta-D-glucose

Protein in Listeria innocua Clip11262: lin1840 (Q92AS9) [Nakajima 2016]
Substrates and products in Listeria innocua Clip11262: 4-nitrophenyl-beta-D-glucoside + H2O -> 4-nitrophenol + D-glucose [Nakajima 2016]; laminaribiose + H2O -> 2 D-glucose [Nakajima 2016]; laminaripentaose + H2O -> laminaritetraose + D-glucose [Nakajima 2016]; laminaritetraose + H2O -> laminaritriose + D-glucose [Nakajima 2016]; laminaritriose + H2O -> laminaribiose + D-glucose [Nakajima 2016]; no substrates: cellobiose, gentiobiose [Nakajima 2016]; sophoropentaose + H2O -> sophorotetraose + D-glucose [Nakajima 2016]; sophorose + H2O -> 2 D-glucose [Nakajima 2016]; sophorotetraose + H2O -> sophorotriose + D-glucose [Nakajima 2016]; sophorotriose + H2O -> sophorose + D-glucose [Nakajima 2016]
Inhibitors (-) in Listeria innocua Clip11262: 1-deoxynojirimycin (competitive) [Nakajima 2016]; cellobiose (mixed type inhibition) [Nakajima 2016]; D-glucose (mixed type inhibition) [Nakajima 2016]; gentiobiose (mixed type inhibition) [Nakajima 2016]; gluconic acid delta-lactone (competitive) [Nakajima 2016]; isofagomine D-tartrate (competitive) [Nakajima 2016]
Ki in Listeria innocua Clip11262: 0.0041 mM for isofagomine D-tartrate (wild-type, pH 6.0, 20°C) [Nakajima 2016]; 0.29 mM for 1-deoxynojirimycin (wild-type, pH 6.0, 20°C) [Nakajima 2016]; 0.3 mM for gluconic acid delta-lactone (wild-type, pH 6.0, 20°C) [Nakajima 2016]; 2.8 mM for gentiobiose (wild-type, pH 6.0, 20°C) [Nakajima 2016]; 3.8 mM for D-glucose (wild-type, pH 6.0, 20°C) [Nakajima 2016]; 21 mM for cellobiose (wild-type, pH 6.0, 20°C) [Nakajima 2016]
KM in Listeria innocua Clip11262: 2 mM for sophorose (wild-type, pH 6.0, 20°C) [Nakajima 2016]; 2.7 mM for laminaribiose (wild-type, pH 6.0, 20°C) [Nakajima 2016]; 3.1 mM for 4-nitrophenyl-beta-D-glucoside (wild-type, pH 6.0, 20°C) [Nakajima 2016]; 3.7 mM for laminaritriose (wild-type, pH 6.0, 20°C) [Nakajima 2016]; 5.4 mM for laminaritetraose (wild-type, pH 6.0, 20°C) [Nakajima 2016]; 5.5 mM for Laminaripentaose (wild-type, pH 6.0, 20°C) [Nakajima 2016]; 9.2 mM for laminaribiose (mutant R572K, pH 6.0, 20°C) [Nakajima 2016]; 10 mM for sophorotetraose (wild-type, pH 6.0, 20°C) [Nakajima 2016]; 11 mM for sophoropentaose (wild-type, pH 6.0, 20°C) [Nakajima 2016]; 15 mM for sophorotriose (wild-type, pH 6.0, 20°C) [Nakajima 2016]; 21 mM for sophorose (mutant R572K, pH 6.0, 20°C) [Nakajima 2016]
kcat in Listeria innocua Clip11262: 1 s-1 for sophoropentaose (wild-type, pH 6.0, 20°C) [Nakajima 2016]; 3.5 s-1 for sophorotetraose (wild-type, pH 6.0, 20°C) [Nakajima 2016]; 11 s-1 for laminaritriose (wild-type, pH 6.0, 20°C) [Nakajima 2016]; 12 s-1 for Laminaripentaose (wild-type, pH 6.0, 20°C) [Nakajima 2016]; 14 s-1 for laminaribiose (mutant R572K, pH 6.0, 20°C) [Nakajima 2016]; 14 s-1 for laminaritetraose (wild-type, pH 6.0, 20°C) [Nakajima 2016]; 15 s-1 for sophorose (mutant R572K, pH 6.0, 20°C) [Nakajima 2016]; 23 s-1 for laminaribiose (wild-type, pH 6.0, 20°C) [Nakajima 2016]; 41 s-1 for sophorose (wild-type, pH 6.0, 20°C) [Nakajima 2016]; 48 s-1 for 4-nitrophenyl-beta-D-glucoside (wild-type, pH 6.0, 20°C) [Nakajima 2016]; 56 s-1 for sophorotriose (wild-type, pH 6.0, 20°C) [Nakajima 2016]
kcat/KM in Listeria innocua Clip11262: 0.098 mM-1 s-1 for sophoropentaose (wild-type, pH 6.0, 20°C) [Nakajima 2016]; 0.34 mM-1 s-1 for sophorotetraose (wild-type, pH 6.0, 20°C) [Nakajima 2016]; 0.69 mM-1 s-1 for sophorose (mutant R572K, pH 6.0, 20°C) [Nakajima 2016]; 1.5 mM-1 s-1 for laminaribiose (mutant R572K, pH 6.0, 20°C) [Nakajima 2016]; 2.1 mM-1 s-1 for Laminaripentaose (wild-type, pH 6.0, 20°C) [Nakajima 2016]; 2.6 mM-1 s-1 for laminaritetraose (wild-type, pH 6.0, 20°C) [Nakajima 2016]; 2.9 mM-1 s-1 for laminaritriose (wild-type, pH 6.0, 20°C) [Nakajima 2016]; 3.8 mM-1 s-1 for sophorotriose (wild-type, pH 6.0, 20°C) [Nakajima 2016]; 8.8 mM-1 s-1 for laminaribiose (wild-type, pH 6.0, 20°C) [Nakajima 2016]; 15 mM-1 s-1 for 4-nitrophenyl-beta-D-glucoside (wild-type, pH 6.0, 20°C) [Nakajima 2016]; 21 mM-1 s-1 for sophorose (wild-type, pH 6.0, 20°C) [Nakajima 2016]
Variants in Listeria innocua Clip11262: D270A (nucleophile mutant, crystallization data) [Nakajima 2016]; R572K (mutation in residue important for substrate recognition, 10fold increase in Km value for sophorose) [Nakajima 2016]
Subunits in Listeria innocua Clip11262: dimer (2 * 79466, calculated from sequence) [Nakajima 2016]
Molecular weight in Listeria innocua Clip11262: 150000 Da (gel filtration) [Nakajima 2016]
pH optimum in Listeria innocua Clip11262: 6 [Nakajima 2016]
pH range in Listeria innocua Clip11262: 5-9 [Nakajima 2016]
Temperature optimum in Listeria innocua Clip11262: 37 °C [Nakajima 2016]
Temperature range in Listeria innocua Clip11262: 40 °C (drastic loss of activity above) [Nakajima 2016]
Crystal structure in Listeria innocua Clip11262: structures of Lin1840 wild-type and mutant D270A in complexes with sophorose and laminaribiose. Residue Arg572 forms many hydrogen bonds with sophorose and laminaribiose at subsite +1, a key factor for substrate selectivity. The opposite side of subsite +1 from Arg572 is connected to a large empty space, which may be subsite +2 for the binding of sophorotriose [Nakajima 2016]
Names used in Listeria innocua Clip11262: Lin1840 [Nakajima 2016]

Protein in Triticum aestivum: studied in [Sue 2000, Sue 2005]; GLU1C (Q1XH04), GLU1B (Q1XH05), GLU1A (Q1XIR9) (GLU1C (Q1XH04): isozyme TaGlu1c; isozyme TaGlu1c; GLU1B (Q1XH05): isozyme TaGlu1b; isozyme TaGlu1b; GLU1A (Q1XIR9): isozyme TaGlu1a; isozyme TaGlu1a) [Sue 2006]
Substrates and products in Triticum aestivum: 2,4-dihydroxy-1,4-benzoxazin-3-one-beta-D-glucoside + H2O -> 2,4-dihydroxy-1,4-benzoxazin-3-one + beta-D-glucose [Sue 2000]; 2,4-dihydroxy-7-methoxy-1,4-benzoxazin-3-one glucoside + H2O -> 2,4-dihydroxy-7-methoxy-1,4-benzoxazin-3-one + beta-D-glucose [Sue 2000]; 2,4-dihydroxy-7-methoxy-1,4-benzoxazin-3-one-beta-D-glucoside + H2O -> 2,4-dihydroxy-7-methoxy-1,4-benzoxazin-3-one + beta-D-glucose [Sue 2000]; 2-hydroxy-1,4-benzoxazin-3-one-beta-D-glucoside + H2O -> 2-hydroxy-1,4-benzoxazin-3-one + beta-D-glucose [Sue 2000]; 2-hydroxy-7-methoxy-1,4-benzoxazin-3-one-beta-D-glucoside + H2O -> 2-hydroxy-7-methoxy-1,4-benzoxazin-3-one + beta-D-glucose [Sue 2000]; 2-O-beta-D-glucopyranosyl-4-hydroxy-7-demethoxy-1,4-benzoxazin-3-one + H2O -> 2,4-dihydroxy-7-demethoxy-1,4-benzoxazin-3-one + beta-D-glucose [Sue 2000, Sue 2006]; apigenin-beta-D-glucoside + H2O -> apigenin + beta-D-glucose [Sue 2000]; biochanin A 7-O-beta-D-glucopyranoside + H2O -> biochanin A + beta-D-glucose [Sue 2000]; esculin + H2O -> beta-D-glucose + esculetin [Sue 2000]; genistein-beta-D-glucoside + H2O -> genistein + beta-D-glucose [Sue 2000]; luteolin-beta-D-glucoside + H2O -> luteolin + beta-D-glucose (weak activity) [Sue 2000]; p-nitrophenyl-beta-D-fucopyranoside + H2O -> p-nitrophenol + beta-D-fucose (weak activity) [Sue 2000]; p-nitrophenyl-beta-D-galactopyranoside + H2O -> p-nitrophenol + beta-D-galactose (weak activity) [Sue 2000]; p-nitrophenyl-beta-D-glucopyranoside + H2O -> p-nitrophenol + beta-D-glucose [Sue 2000]; p-nitrophenyl-beta-D-xylopyranoside + H2O -> p-nitrophenol + beta-D-xylose (weak activity) [Sue 2000]; 2-O-beta-D-glucopyranosyl-4-hydroxy-7-demethoxy-1,4-benzoxazin-3-one + H2O -> 2,4-dihydroxy-7-demethoxy-1,4-benzoxazin-3-one + beta-D-glucose (Ser464 and Leu465 are critical in the substrate specificity for the substrate of isozyme TaGlu1a) [Sue 2006]; 2-O-beta-D-glucopyranosyl-4-hydroxy-7-methoxy-1,4-benzoxazin-3-one + H2O -> 2,4-dihydroxy-7-methoxy-1,4-benzoxazin-3-one + beta-D-glucose [Sue 2006]; 2-O-beta-D-glucopyranosyl-4-hydroxy-7-methoxy-1,4-benzoxazin-3-one + H2O -> 2,4-dihydroxy-7-methoxy-1,4-benzoxazin-3-one + beta-D-glucose (Ser464 and Leu465 are critical in the substrate specificity for the substrate of isozyme TaGlu1a) [Sue 2006]; 4-nitrophenyl beta-D-glucopyranoside + H2O -> 4-nitrophenol + beta-D-glucose [Sue 2006]; the wheat beta-D-glucosidases hydrolyze hydroxamic acid-glucose conjugates, overview [Sue 2006]; the wheat beta-D-glucosidases hydrolyze hydroxamic acid-glucose conjugates, the aromatic side chain at position 378 of isozyme TaGlu1a, which is located at the entrance to the catalytic center, plays an important role in substrate binding, overview [Sue 2006]
KM in Triticum aestivum: 0.24 mM for esculin (30°C, pH 5.5) [Sue 2000]; 0.27 mM for 2,4-dihydroxy-7-methoxy-1,4-benzoxazin-3-one-beta-D-glucoside (30°C, pH 5.5) [Sue 2000]; 0.32 mM for 2-hydroxy-7-methoxy-1,4-benzoxazin-3-one-beta-D-glucoside (30°C, pH 5.5) [Sue 2000]; 0.67 mM for p-nitrophenyl-beta-D-fucopyranoside (30°C, pH 5.5) [Sue 2000]; 1.34 mM for 2,4-dihydroxy-1,4-benzoxazin-3-one glucoside (30°C, pH 5.5) [Sue 2000]; 1.7 mM for p-nitrophenyl-beta-D-glucopyranoside (30°C, pH 5.5) [Sue 2000]; 1.78 mM for p-nitrophenyl-beta-D-glucopyranoside (30°C, pH 5.5) [Sue 2000]; 2 mM for 2-hydroxy-1,4-benzoxazin-3-one-beta-D-glucoside (30°C, pH 5.5) [Sue 2000]; 3.1 mM for p-nitrophenyl-beta-D-xylopyranoside (30°C, pH 5.5) [Sue 2000]
Specific activity in Triticum aestivum: 40.3 µmol/min/mg (hydrolysis of 2,4-dihydroxy-1,4-benzoxazin-3-one-beta-D-glucoside) [Sue 2000]; 202.3 µmol/min/mg (hydrolysis of 2,4-dihydroxy-7-methoxy-1,4-benzoxazin-3-one-beta-D-glucoside) [Sue 2000]; 245.9 µmol/min/mg (purified native enzyme) [Sue 2006]; 311.9 µmol/min/mg (purified recombinant His-tagged isozyme TaGlu1a) [Sue 2006]
Source tissue in Triticum aestivum: seedling [Sue 2000]; shoot (young, isozyme TaGlu1a, isozyme expression profile, overview) [Sue 2006]; shoot (young, isozyme TaGlu1b, isozyme expression profile, overview) [Sue 2006]; shoot (young, isozyme TaGlu1c, isozyme expression profile, overview) [Sue 2006]
Variants in Triticum aestivum: E191A (site-directed mutagenesis, inactive TaGlu1a mutant) [Sue 2006]; E407A (site-directed mutagenesis, inactive TaGlu1a mutant) [Sue 2006]; F198A (site-directed mutagenesis, the TaGlu1a mutant shows reduced activity with substrates 2-O-beta-D-glucopyranosyl-4-hydroxy-7-methoxy-1,4-benzoxazin-3-one and 2-O-beta-D-glucopyranosyl-4-hydroxy-7-demethoxy-1,4-benzoxazin-3-one with highly incresed Km values, respectively) [Sue 2006]
Subunits in Triticum aestivum: x * 58000-60000, SDS-PAGE [Sue 2000]; hexamer (active form) [Sue 2005]; hexamer (6 * 64085.41, recombinant His-tagged TaGlu1b, SDS-PAGE, gel filtration, and mass spectrometry) [Sue 2006]; hexamer (6 * 64141.25, recombinant His-tagged isozyme TaGlu1a, SDS-PAGE, gel filtration, and mass spectrometry) [Sue 2006]; hexamer (formation of both homo- and heterohexamers by the isozymes, the hexameric form is the active form, smaller oligomers or monomers are inactive, overview) [Sue 2006]; formation of both homo- and heterohexamers by the isozymes, the hexameric form is the active form, smaller oligomers or monomers are inactive, overview [Sue 2006]; formation of both homo- and heterohexamers by the isozymes, the hexameric form is the active form, smaller oligomers or monomers are inactive, the N-terminal region of isozyme TaGlu1a is located at the dimer-dimer interface and plays a crucial role in hexamer formation, primary structure of the aglycone binding site, overview [Sue 2006]
Molecular weight in Triticum aestivum: 260000-300000 Da (gel filtration) [Sue 2000]; formation of both homo- and heterohexamers by the isozyme [Sue 2006]; formation of both homo- and heterohexamers by the isozymes [Sue 2006]
pH optimum in Triticum aestivum: 5.5 [Sue 2000]
Crystal structure in Triticum aestivum: purified recombinant enzyme complexed with a substrate aglycone, 20°C, hanging drop vapour diffusion method, 0.001 ml of 3.7 mg/ml protein in solution mixed with 0.001 ml reservoir solution containing 10 mM HEPES, pH 7.2, 1 M LiSO4, and 150 mM NaCl, X-ray diffraction structure determination and preliminary analysis at 1.7 A resolution, molecular replacement [Sue 2005]; purified recombinant isozyme TaGlu1a, X-ray diffraction structure determination and analysis at 1.8 A resolution [Sue 2006]
Cloning in Triticum aestivum: overexpression of His-tagged Glu1b in Escherichia coli as soluble protein [Sue 2005]; isozyme TaGlu1a, DNA and amino acid sequence determination and analysis, isozyme expression profile, expression of wild-type and mutant isozyme TaGlu1a in Escherichia coli [Sue 2006]; isozyme TaGlu1b, DNA and amino acid sequence determination and analysis, isozyme expression profile, expression in Escherichia coli [Sue 2006]; isozyme TaGlu1c, DNA and amino acid sequence determination and analysis, isozyme expression profile, expression in Escherichia coli [Sue 2006]
Purification in Triticum aestivum: cryoprecipitation, Accell Plus CM, Superdex 200 [Sue 2000]; recombinant His-tagged Glu1b from Escherichia coli by nickel affinity chelating chromatography, ultrafiltration, and gel filtration [Sue 2005]; recombinant wild-type and mutant isozyme TaGlu1a from Escherichia coli by metal affinity chromatography and gel filtration to homogeneity [Sue 2006]
Names used in Triticum aestivum: Glu1b [Sue 2005]; beta-D-glucosidase [Sue 2006]

Protein in Paecilomyces sp. 'thermophila': studied in [Yang 2008, Singhania 2013]
Substrates and products in Paecilomyces sp. 'thermophila': 4-nitrophenyl beta-D-glucopyranoside + H2O -> 4-nitrophenol + beta-D-glucose (best substrate) [Yang 2008]; amygdalin + 2 H2O -> mandelonitrile + 2 beta-D-glucose [Yang 2008]; cellobiose + H2O -> 2 beta-D-glucose [Yang 2008]; cellopentaose + H2O -> 5 D-glucose [Yang 2008]; cellotetraose + 3 H2O -> 4 beta-D-glucose [Yang 2008]; cellotriose + H2O -> 3 D-glucose [Yang 2008]; daidzin + H2O -> beta-D-glucose + daidzein [Yang 2008]; genistin + H2O -> beta-D-glucose + genistein [Yang 2008]; gentiobiose + H2O -> 2 beta-D-glucose [Yang 2008]; laminarin + H2O -> beta-D-glucose [Yang 2008]; lichenan + H2O -> beta-D-glucose [Yang 2008]; the extracellular enzyme exhibits a broad substrate specificity, shows also exoglucanase and transglycosylation activities, overview [Yang 2008]; salicin + H2O -> beta-D-glucose + 2-(hydroxymethyl)phenol [Yang 2008]; sophorose + H2O -> 2 beta-D-glucose [Yang 2008]
Metals and ions in Paecilomyces sp. 'thermophila': Co2+ (activates) [Yang 2008]; Cu2+ (activates slightly) [Yang 2008]; Fe2+ (activates by 36%) [Yang 2008]; Mg2+ (activates) [Yang 2008]; Mn2+ (activates) [Yang 2008]; no metalloprotein, not affected by Al3+ at 1.0 mM [Yang 2008]; Ni2+ (activates) [Yang 2008]; Sr2+ (activates slightly) [Yang 2008]; Zn2+ (activates) [Yang 2008]
Inhibitors (-) in Paecilomyces sp. 'thermophila': 2-mercaptoethanol (slight inhibition) [Yang 2008]; Ag+ (80% inhibition at 4 mM) [Yang 2008]; D-glucono-1,5-lactone (competitive inhibition) [Yang 2008]; D-glucose (competitive inhibition) [Yang 2008]; EDTA (slight inhibition) [Yang 2008]; Hg2+ (95.5% inhibition at 4 mM) [Yang 2008]; no or poor inhibition by Ca2+ and DTT [Yang 2008]; SDS (slight inhibition) [Yang 2008]
Ki in Paecilomyces sp. 'thermophila': 0.49 mM for D-glucono-1,5-lactone (pH 6.2, 50°C) [Yang 2008]; 73 mM for D-glucose (pH 6.2, 50°C) [Yang 2008]
KM in Paecilomyces sp. 'thermophila': 0.26 mM for 4-nitrophenyl-beta-D-glucopyranoside (pH 6.2, 50°C) [Yang 2008]; 0.65 mM for cellobiose (pH 6.2, 50°C) [Yang 2008]; 0.77 mM for gentiobiose (pH 6.2, 50°C) [Yang 2008]; 1.06 mM for sophorose (pH 6.2, 50°C) [Yang 2008]; 1.39 mM for Salicin (pH 6.2, 50°C) [Yang 2008]; 1.45 mM for amygdalin (pH 6.2, 50°C) [Yang 2008]
kcat in Paecilomyces sp. 'thermophila': 3.7 s-1 for sophorose (pH 6.2, 50°C) [Yang 2008]; 4.2 s-1 for gentiobiose (pH 6.2, 50°C) [Yang 2008]; 4.5 s-1 for cellobiose (pH 6.2, 50°C) [Yang 2008]; 7.1 s-1 for Salicin (pH 6.2, 50°C) [Yang 2008]; 7.9 s-1 for amygdalin (pH 6.2, 50°C) [Yang 2008]; 13 s-1 for 4-nitrophenyl-beta-D-glucopyranoside (pH 6.2, 50°C) [Yang 2008]
Specific activity in Paecilomyces sp. 'thermophila': 97.2 µmol/min/mg (purified enzyme, substrate 4-nitrophenyl-beta-D-glucopyranoside) [Yang 2008]
Localisation in Paecilomyces sp. 'thermophila': extracellular [Yang 2008]
Post-translational modification in Paecilomyces sp. 'thermophila': glycoprotein (the extracellular enzyme contains 82.3% carbohydrate) [Yang 2008]
pH optimum in Paecilomyces sp. 'thermophila': 6.2 [Yang 2008]; 6 [Singhania 2013]
pH range in Paecilomyces sp. 'thermophila': 5-8.5 (pH profile) [Yang 2008]
Temperature optimum in Paecilomyces sp. 'thermophila': 75 °C [Yang 2008]; 60 °C [Singhania 2013]
Temperature range in Paecilomyces sp. 'thermophila': temperature profile [Yang 2008]
Thermal stability in Paecilomyces sp. 'thermophila': 65 °C (purified enzyme, quite stable up to) [Yang 2008]; 70 °C (purified enzyme, 57.9% remaining activity) [Yang 2008]
Cloning in Paecilomyces sp. 'thermophila': expressed in Pichia pastoris [Singhania 2013]
Purification in Paecilomyces sp. 'thermophila': native enzyme 105fold to homogeneity by anion exchange chromatography and gel filtration [Yang 2008]
Application in Paecilomyces sp. 'thermophila': industry (beta-glucosidase is a key enzyme involved in sugar-enzyme platform for fuel ethanol production from lignocellulosic biomass) [Singhania 2013]
Names used in Paecilomyces sp. 'thermophila': beta-D-glucoside glucohydrolase [Singhania 2013]; Bgl [Singhania 2013]

Protein in Sclerotinia sclerotiorum: studied in [Waksman 1988, Issam 2004]; filamentous fungi [Issam 2003]; isolated from sunflower Helianthus annuus in Tunisia [Kalifa 2007]
Natural substrates and products in Sclerotinia sclerotiorum: 4-O-beta-D-glucopyranosyl-D-glucose + H2O -> beta-D-glucose + D-glucose (cellobiose) [Waksman 1988]; 4-O-beta-D-glucopyranosyl-D-glucose + H2O -> beta-D-glucose + D-glucose (promoting action of 1,4-beta-cellobiohydrolase) [Waksman 1988]; cellobiose + H2O -> 2 beta-D-glucose [Issam 2003]
Substrates and products in Sclerotinia sclerotiorum: 4-nitrophenyl beta-D-glucopyranoside + H2O -> 4-nitrophenol + D-glucopyranose [Waksman 1988]; 4-nitrophenyl beta-D-xylopyranoside + H2O -> 4-nitrophenol + beta-D-xylose (low activity) [Waksman 1988]; cellobiose + H2O -> 2 beta-D-glucose [Waksman 1988]; p-nitrophenyl-beta-D-glucopyranoside + H2O -> p-nitrophenol + beta-D-glucose [Issam 2003]; p-nitrophenyl-beta-D-glucopyranoside + H2O -> p-nitrophenol + beta-D-glucose (beta-Glu x also has transglucosylation activity) [Issam 2004]; 4-nitrophenyl beta-D-glucopyranoside + H2O -> 4-nitrophenol + beta-D-glucose [Kalifa 2007]; 4-nitrophenyl beta-D-xylopyranoside + H2O -> 4-nitrophenol + beta-D-xylose [Kalifa 2007]
Metals and ions in Sclerotinia sclerotiorum: Mn2+ (5 mM, 21% activation) [Issam 2003]; Ca2+ (35% activation) [Issam 2004]
Activators (+) in Sclerotinia sclerotiorum: Dimethylsulfoxide (2 mM, 23% activation) [Issam 2003]
Inhibitors (-) in Sclerotinia sclerotiorum: Cu2+ (5 mM, 90% inhibition) [Issam 2003]; Fe2+ (5 mM, 97% inhibition) [Issam 2003]; Zn2+ (5 mM, 43% inhibition) [Issam 2003]; Fe2+ (strong inhibition) [Issam 2004]
KM in Sclerotinia sclerotiorum: 0.1 mM for 4-nitrophenyl-beta-D-glucopyranoside [Waksman 1988]; 1.23 mM for cellobiose [Waksman 1988]; 0.1 mM for p-nitrophenyl-beta-D-glucopyranoside (60°C, pH 5.0) [Issam 2003]; 2.8 mM for cellobiose (60°C, pH 5.0) [Issam 2003]; 0.09 mM for p-nitrophenyl-beta-D-glucopyranoside [Issam 2004]; 0.45 mM for 4-nitrophenyl-beta-D-glucopyranoside (pH 5.0, 55°C) [Kalifa 2007]
Specific activity in Sclerotinia sclerotiorum: 35 µmol/min/mg [Waksman 1988]; 277.5 µmol/min/mg [Issam 2003]; 584 µmol/min/mg (purified beta-glu2) [Kalifa 2007]
Localisation in Sclerotinia sclerotiorum: extracellular [Waksman 1988, Issam 2004]
Source tissue in Sclerotinia sclerotiorum: cell culture [Waksman 1988]
Subunits in Sclerotinia sclerotiorum: dimer (2 * 96500, SDS-PAGE) [Issam 2003]; dimer (2 * 60000, SDS-PAGE) [Issam 2004]
Molecular weight in Sclerotinia sclerotiorum: 240000 Da (gel filtration) [Waksman 1988]; 96500 Da (2 * 96500, SDS-PAGE) [Issam 2003]; 196000 Da (gel filtration) [Issam 2003]; 60000 Da (2 * 60000, SDS-PAGE) [Issam 2004]; 130000 Da (gel filtration) [Issam 2004]
pH optimum in Sclerotinia sclerotiorum: 5 [Waksman 1988, Issam 2004]; 5 (at 60°C) [Issam 2003]; 5 (assay at) [Kalifa 2007]
Temperature optimum in Sclerotinia sclerotiorum: 50 °C [Waksman 1988]; 60 °C [Issam 2003]; 55-60 °C [Issam 2004]; 55 °C (assay at) [Kalifa 2007]
pI in Sclerotinia sclerotiorum: 4.45 (polybuffer exchanger PBE 94 TM chromatofocusing) [Kalifa 2007]
pH stability in Sclerotinia sclerotiorum: 3-8 (no loss of activity) [Issam 2003]
Thermal stability in Sclerotinia sclerotiorum: 45 °C (rapidly inactivated above) [Waksman 1988]; 60 °C (50% loss of activity after 30 min) [Issam 2003]; 55 °C (purified enzyme, half-life is 85 min) [Kalifa 2007]; 65 °C (purified enzyme, half-life is 25 min) [Kalifa 2007]
Storage in Sclerotinia sclerotiorum: 25°C, 1% SDS or urea, 1 week, 60% remaining activity [Kalifa 2007]; 25°C, 1% Tween 20 or Triton X-100, 1 week, 90% remaining activity [Kalifa 2007]; 90% of beta-Glu2 activity is retained when the enzyme is incubated for 6 days in the presence of 5 mg of BSA/ml or non-specific IgG [Kalifa 2007]
Purification in Sclerotinia sclerotiorum: to homogeneity, chromatography steps [Waksman 1988]; DEAE-Sepharose, TSK-DEAE-5PW, TSK 3000 SW [Issam 2003]; ammonium sulfate, gel filtration, anion-exchange, gel filtration [Issam 2004]; native beta-glu2 60fold to homogeneity by ammonium sulfate precipitation, gel filtration, anion exchange chromatography, and chromatofocusing [Kalifa 2007]
Names used in Sclerotinia sclerotiorum: beta-glu1 [Issam 2003]; beta-glu2 [Issam 2003, Kalifa 2007]; beta-Glu x [Issam 2004]

Protein in Thermomyces lanuginosus: studied in [Lin 1999a, Anand L.; Vithayathil P.J. 1989, Lin 1999b]
Natural substrates and products in Thermomyces lanuginosus: 4-O-alpha-D-glucopyranosyl-D-glucose -> alpha-D-glucose + D-glucose (maltose) [Lin 1999a]; 4-O-beta-D-glucopyranosyl-D-glucose + H2O -> beta-D-glucose + D-glucose (cellobiose) [Lin 1999a]; 6-O-beta-D-glucopyranosyl-D-glucose + H2O -> beta-D-glucose + D-glucose (low activity) [Lin 1999a]; 6-O-beta-D-glucopyranosyl-D-glucose + H2O -> beta-D-glucose + D-glucose (gentiobiose) [Lin 1999a]
Substrates and products in Thermomyces lanuginosus: (2-hydroxymethylphenyl)-beta-D-glucopyranoside + H2O -> 2-hydroxymethylphenol + beta-D-glucose (low activity) [Lin 1999a]; (2-hydroxymethylphenyl)-beta-D-glucopyranoside + H2O -> 2-hydroxymethylphenol + beta-D-glucose (salicin) [Lin 1999a]; 4-nitrophenyl beta-D-glucopyranoside + H2O -> 4-nitrophenol + D-glucopyranose (best substrate) [Lin 1999a]; 4-nitrophenyl beta-D-xylopyranoside + H2O -> 4-nitrophenol + beta-D-xylose (low activity) [Lin 1999a]; 4-nitrophenyl-alpha-D-glucoside -> 4-nitrophenol + alpha-D-glucose (less, but significant hydrolysis) [Lin 1999a]; 4-nitrophenyl beta-D-glucopyranoside + H2O -> 4-nitrophenol + D-glucopyranose [Anand L.; Vithayathil P.J. 1989]; cellobiose + H2O -> 2 D-glucose [Anand L.; Vithayathil P.J. 1989, Lin 1999b]; the enzyme is capable of hydrolysing larchwood xylan, xylobiose and 4-nitrophenyl-beta-D-xyloside, though to a lesser extent. The enzyme was specific for the beta-configuration and glucose moiety in the substrate [Anand L.; Vithayathil P.J. 1989]; 4-nitrophenyl beta-D-glucopyranoside + H2O -> 4-nitrophenol + D-glucose [Lin 1999b]; enzyme requires glucoside substrates containing a terminal, non-reducing beta-D-glucose residue. Enzyme exhibited little, but significant alpha-D-glucosidase activity and is capable of hydrolysing beta-1,6-linked diglucosides and gentiobiose [Lin 1999b]
Activators (+) in Thermomyces lanuginosus: L-cysteine (50% increase of activity) [Lin 1999a]; cysteine [Lin 1999b]
Inhibitors (-) in Thermomyces lanuginosus: beta-D-glucose (competitive inhibition, Ki: 0.55 mM) [Lin 1999a]; cellobiose (competitive inhibition, Ki: 0.52 mM) [Lin 1999a]; Hg2+ (complete inhibition at 2 mM) [Lin 1999a]; N-bromosuccinimide (complete inhibition at 2 mM) [Lin 1999a]; Salicin (competitive inhibition, Ki: 0.81 mM) [Lin 1999a]; cellobiose (competitive) [Lin 1999b]; D-glucose (competitive) [Lin 1999b]; Hg2+ (2 mM, complete inhibition) [Lin 1999b]; N-bromosuccinimide (2 mM, complete inhibition) [Lin 1999b]; Salicin (competitive) [Lin 1999b]
Ki in Thermomyces lanuginosus: 0.52 mM for cellobiose (pH 6.5, 50°C) [Lin 1999b]; 0.55 mM for D-glucose (pH 6.5, 50°C) [Lin 1999b]; 0.81 mM for Salicin (pH 6.5, 50°C) [Lin 1999b]
KM in Thermomyces lanuginosus: 0.075 mM for 4-nitrophenyl-beta-D-glucopyranoside [Lin 1999a]; 0.44 mM for cellobiose (pH and temperature not specified in the publication) [Anand L.; Vithayathil P.J. 1989]; 0.5 mM for 4-nitrophenyl beta-D-glucopyranoside (pH and temperature not specified in the publication) [Anand L.; Vithayathil P.J. 1989]; 0.075 mM for 4-nitrophenyl beta-D-glucopyranoside (pH 6.5, 50°C) [Lin 1999b]
kcat in Thermomyces lanuginosus: 44.4 s-1 for 4-nitrophenyl-beta-D-glucopyranoside [Lin 1999a]; 44.4 s-1 for 4-nitrophenyl beta-D-glucopyranoside (pH 6.5, 50°C) [Lin 1999b]
Specific activity in Thermomyces lanuginosus: 9.65 µmol/min/mg [Lin 1999a]; 7.6 µmol/min/mg (substrate cellobiose, pH 6.5, 50°C) [Lin 1999b]; 9.65 µmol/min/mg (substrate 4-nitrophenyl beta-D-glucopyranoside, pH 6.5, 50°C) [Lin 1999b]
Localisation in Thermomyces lanuginosus: extracellular [Lin 1999a, Anand L.; Vithayathil P.J. 1989, Lin 1999b]
Source tissue in Thermomyces lanuginosus: cell culture [Lin 1999a]
Post-translational modification in Thermomyces lanuginosus: glycoprotein (contains 9% carbohydrate) [Anand L.; Vithayathil P.J. 1989]
Subunits in Thermomyces lanuginosus: dimer (2 * 101000, SDS-PAGE) [Lin 1999a]; dimer (2 * 105000, SDS-PAGE) [Lin 1999b]
Molecular weight in Thermomyces lanuginosus: 101000 Da (2 * 101000, SDS-PAGE) [Lin 1999a]; 200000 Da (gel filtration) [Lin 1999a, Lin 1999b]; 135000 Da (gel filtration) [Anand L.; Vithayathil P.J. 1989]
pH optimum in Thermomyces lanuginosus: 6 [Lin 1999a, Lin 1999b]; 4.5 [Anand L.; Vithayathil P.J. 1989]
Temperature optimum in Thermomyces lanuginosus: 65 °C [Lin 1999a, Lin 1999b]; 60 °C [Anand L.; Vithayathil P.J. 1989]
pH stability in Thermomyces lanuginosus: 8 (rapid decrease of activity above) [Lin 1999a]; 6-9 (25°C, stable for 24 h) [Anand L.; Vithayathil P.J. 1989]; 5 (stable when the pH of the storage buffer is above 5.0) [Lin 1999b]
Thermal stability in Thermomyces lanuginosus: 50 °C (stable within 30 min) [Lin 1999a]; 50 °C (30 min, stable) [Lin 1999b]; 70 °C (30 min, complete loss of activity) [Lin 1999b]
Storage in Thermomyces lanuginosus: 4°C, 20 mM Tris-HCl, pH 7.1, 4 months [Lin 1999a]
Purification in Thermomyces lanuginosus: to homogeneity, chromatography steps [Lin 1999a]

Protein in Lamium galeobdolon: A0A3G1VCA8, A0A3G1VCA9, A0A3G1VCB1, A0A3G1VCB6 [Hannemann 2018]
Substrates and products in Lamium galeobdolon: 2,4-dihydroxy-1,4-benzoxazin-3-one glucoside + H2O -> ? [Hannemann 2018]; 2,4-dihydroxy-1,4-benzoxazin-3-one glucoside + H2O -> ? (best substrate for isoform GLU1) [Hannemann 2018]; 4-nitrophenyl beta-D-cellobioside + H2O -> 4-nitrophenol + D-cellobiose (about 10% activity compared to 4-nitrophenyl beta-D-glucopyranoside) [Hannemann 2018]; 4-nitrophenyl beta-D-fucopyranoside + H2O -> 4-nitrophenol + D-fucopyranose [Hannemann 2018]; 4-nitrophenyl beta-D-glucopyranoside + H2O -> 4-nitrophenol + beta-D-glucopyranose [Hannemann 2018]; 4-nitrophenyl beta-D-glucopyranoside + H2O -> 4-nitrophenol + beta-D-glucopyranose (best substrate for isoform GLU4) [Hannemann 2018]; daidzin + H2O -> daidzein + D-glucose [Hannemann 2018]; dhurrin + H2O -> (S)-4-hydroxymandelonitrile + D-glucose [Hannemann 2018]; dhurrin + H2O -> (S)-4-hydroxymandelonitrile + D-glucose (best substrate for isoform GLU2) [Hannemann 2018]; geniposide + H2O -> geniposide aglycone + D-glucose [Hannemann 2018]; genistin + H2O -> genistein + D-glucose [Hannemann 2018]; 4-nitrophenyl beta-D-fucopyranoside, 4-nitrophenyl beta-D-mannopyranoside, harpagide, arbutin, and trans-zeatin-O-glucoside are no substrates [Hannemann 2018]; 4-nitrophenyl beta-D-mannopyranoside, harpagide, arbutin, geniposide, genistin, and trans-zeatin-O-glucoside are no substrates [Hannemann 2018]; 4-nitrophenyl beta-D-mannopyranoside, harpagide, geniposide, arbutin, and trans-zeatin-O-glucoside are no substrates [Hannemann 2018]; oleuropein + H2O -> oleuropein aglycone + D-glucose [Hannemann 2018]; phloridzin + H2O -> phloridzin aglycone + D-glucose [Hannemann 2018]
KM in Lamium galeobdolon: 1.9 mM for Dhurrin (isoform GLU1, at pH 5.5 and 30°C) [Hannemann 2018]; 2.5 mM for 2,4-dihydroxy-1,4-benzoxazin-3-one glucoside (isoform GLU1, at pH 5.5 and 30°C) [Hannemann 2018]; 4.1 mM for oleuropein (isoform GLU1, at pH 5.5 and 30°C) [Hannemann 2018]
kcat in Lamium galeobdolon: 104.4 s-1 for oleuropein (isoform GLU1, at pH 5.5 and 30°C) [Hannemann 2018]; 112.5 s-1 for Dhurrin (isoform GLU1, at pH 5.5 and 30°C) [Hannemann 2018]; 211.1 s-1 for 2,4-dihydroxy-1,4-benzoxazin-3-one glucoside (isoform GLU1, at pH 5.5 and 30°C) [Hannemann 2018]
kcat/KM in Lamium galeobdolon: 25.5 mM-1 s-1 for oleuropein (isoform GLU1, at pH 5.5 and 30°C) [Hannemann 2018]; 59 mM-1 s-1 for Dhurrin (isoform GLU1, at pH 5.5 and 30°C) [Hannemann 2018]; 81.6 mM-1 s-1 for 2,4-dihydroxy-1,4-benzoxazin-3-one glucoside (isoform GLU1, at pH 5.5 and 30°C) [Hannemann 2018]
Specific activity in Lamium galeobdolon: 0.002 µmol/min/mg (isoform GLU2, with phloridzin as substrate, at pH 5.5 and 30°C) [Hannemann 2018]; 0.005 µmol/min/mg (isoform GLU4, with 2,4-dihydroxy-1,4-benzoxazin-3-one glucoside as substrate, at pH 5.5 and 30°C) [Hannemann 2018]; 0.013 µmol/min/mg (isoform GLU1, with trans-zeatin-O-glucoside as substrate, at pH 5.5 and 30°C) [Hannemann 2018]; 0.053 µmol/min/mg (isoform GLU2, with daidzin as substrate, at pH 5.5 and 30°C) [Hannemann 2018]; 0.065 µmol/min/mg (isoform GLU1, with phloridzin as substrate, at pH 5.5 and 30°C) [Hannemann 2018]; 0.071 µmol/min/mg (isoform GLU1, with geniposide as substrate, at pH 5.5 and 30°C) [Hannemann 2018]; 0.077 µmol/min/mg (isoform GLU4, with oleuropein as substrate, at pH 5.5 and 30°C) [Hannemann 2018]; 0.078 µmol/min/mg (isoform GLU4, with genistin as substrate, at pH 5.5 and 30°C) [Hannemann 2018]; 0.086 µmol/min/mg (isoform GLU2, with 2,4-dihydroxy-1,4-benzoxazin-3-one glucoside as substrate, at pH 5.5 and 30°C) [Hannemann 2018]; 0.104 µmol/min/mg (isoform GLU2, with 4-nitrophenyl beta-D-fucopyranoside as substrate, at pH 5.5 and 30°C) [Hannemann 2018]; 0.104 µmol/min/mg (isoform GLU4, with 4-nitrophenyl beta-D-fucopyranoside as substrate, at pH 5.5 and 30°C) [Hannemann 2018]; 0.149 µmol/min/mg (isoform GLU4, with daidzin as substrate, at pH 5.5 and 30°C) [Hannemann 2018]; 0.283 µmol/min/mg (isoform GLU1, with 4-nitrophenyl beta-D-cellobioside as substrate, at pH 5.5 and 30°C) [Hannemann 2018]; 0.291 µmol/min/mg (isoform GLU2, with 4-nitrophenyl beta-D-cellobioside as substrate, at pH 5.5 and 30°C) [Hannemann 2018]; 0.291 µmol/min/mg (isoform GLU4, with 4-nitrophenyl beta-D-cellobioside as substrate, at pH 5.5 and 30°C) [Hannemann 2018]; 0.34 µmol/min/mg (isoform GLU4, with dhurrin as substrate, at pH 5.5 and 30°C) [Hannemann 2018]; 0.472 µmol/min/mg (isoform GLU2, with 4-nitrophenyl beta-D-glucopyranoside as substrate, at pH 5.5 and 30°C) [Hannemann 2018]; 0.58 µmol/min/mg (isoform GLU2, with oleuropein as substrate, at pH 5.5 and 30°C) [Hannemann 2018]; 0.949 µmol/min/mg (isoform GLU2, with dhurrin as substrate, at pH 5.5 and 30°C) [Hannemann 2018]; 1.933 µmol/min/mg (isoform GLU1, with genistin as substrate, at pH 5.5 and 30°C) [Hannemann 2018]; 2.436 µmol/min/mg (isoform GLU1, with daidzin as substrate, at pH 5.5 and 30°C) [Hannemann 2018]; 5.814 µmol/min/mg (isoform GLU4, with 4-nitrophenyl beta-D-glucopyranoside as substrate, at pH 5.5 and 30°C) [Hannemann 2018]; 7.139 µmol/min/mg (isoform GLU1, with dhurrin as substrate, at pH 5.5 and 30°C) [Hannemann 2018]
Specific activity in Lamium galeobdolon: 7.967 µmol/min/mg (isoform GLU1, with oleuropein as substrate, at pH 5.5 and 30°C) [Hannemann 2018]; 8.66 µmol/min/mg (isoform GLU1, with 4-nitrophenyl beta-D-glucopyranoside as substrate, at pH 5.5 and 30°C) [Hannemann 2018]; 34.083 µmol/min/mg (isoform GLU1, with 2,4-dihydroxy-1,4-benzoxazin-3-one glucoside as substrate, at pH 5.5 and 30°C) [Hannemann 2018]
Source tissue in Lamium galeobdolon: leaf [Hannemann 2018]
Names used in Lamium galeobdolon: BGLU [Hannemann 2018]; Glu1 (isoform) [Hannemann 2018]; Glu2 (isoform) [Hannemann 2018]; GLU3 (isoform) [Hannemann 2018]; GLU4 (isoform) [Hannemann 2018]

References:
[Lin 1999a] Lin, J.; Pillay, B.; Singh, S. Purification and biochemical characteristics of beta-D-glucosidase from a thermophilic fungus, Thermomyces lanuginosus - SSBP (1999), Biotechnol. Appl. Biochem., 30, 81-87.
[Waksman 1988] Waksman, G. Purification of the beta-glucosidase from Sclerotinia sclerotiorum (1988), Biochim. Biophys. Acta, 967, 82-86.
[Issam 2003] Issam, S.M.; Mohamed, G.; Farid, L.; Sami, F.; Thierry, M.; Dominique, L.M.; Nejib, M. Production, purification, and biochemical characterization of two beta-glucosidases from Sclerotinia sclerotiorum (2003), Appl. Biochem. Biotechnol., 111, 29-40.
[Issam 2004] Issam, S.M.; Mohamed, G.; Dominique, L.M.; Thierry, M.; Farid, L.; Nejib, M. A beta-glucosidase from Sclerotinia sclerotiorum: Biochemical characterization and use in oligosaccharide synthesis (2004), Appl. Biochem. Biotechnol., 112, 63-77.
[Sue 2000] Sue, M.; Ishihara, A.; Iwamura, H. Purification and characterization of a hydroxamic acid glucoside beta-glucosidase from wheat (Triticum aestivum L.) seedlings (2000), Planta, 210, 432-438.
[Sue 2005] Sue, M.; Yamazaki, K.; Kouyama, J.; Sasaki, Y.; Ohsawa, K.; Miyamoto, T.; Iwamura, H.; Yajima, S. Purification, crystallization and preliminary X-ray analysis of a hexameric beta-glucosidase from wheat (2005), Acta Crystallogr. Sect. F, 61, 864-866.
[Yang 2008] Yang, S.; Jiang, Z.; Yan, Q.; Zhu, H. Characterization of a thermostable extracellular beta-glucosidase with activities of exoglucanase and transglycosylation from Paecilomyces thermophila (2008), J. Agric. Food Chem., 56, 602-608.
[Sue 2006] Sue, M.; Yamazaki, K.; Yajima, S.; Nomura, T.; Matsukawa, T.; Iwamura, H.; Miyamoto, T. Molecular and structural characterization of hexameric beta-D-glucosidases in wheat and rye (2006), Plant Physiol., 141, 1237-1247.
[Kalifa 2007] Kalifa, S.B.; Limam, F.; Smaali, M.I.; Maugard, T.; Marzouki, M.N. ?-glucosidase from Sclerotinia sclerotiorum: a new and efficient purification procedure and use as a suitable marker in immuno-enzymatic assay (2007), World J. Microbiol. Biotechnol., 23, 1363-1370.
[Singhania 2013] Singhania, R.R.; Patel, A.K.; Sukumaran, R.K.; Larroche, C.; Pandey, A. Role and significance of beta-glucosidases in the hydrolysis of cellulose for bioethanol production (2013), Biores. Technol., 127, 500-507.
[Anand L.; Vithayathil P.J. 1989] Anand L.; Vithayathil P.J. Purification and properties of beta glucosidase from thermophilic fungus humicola lanuginosa griffon and maublanc bunce (1989), J. Ferment. Bioeng., 67, 380-386.
[Lin 1999b] Lin, J.; Pillay, B.; Singh, S. Purification and biochemical characteristics of beta-D-glucosidase from a thermophilic fungus, Thermomyces lanuginosus-SSBP (1999), Biotechnol. Appl. Biochem., 30, 81-87 .
[Hannemann 2018] Hannemann, L.; Lucaciu, C.R.; Sharma, S.; Rattei, T.; Mayer, K.F.X.; Gierl, A.; Frey, M. A promiscuous beta-glucosidase is involved in benzoxazinoid deglycosylation in Lamium galeobdolon (2018), Phytochemistry, 156, 224-233 .
[Nakajima 2016] Nakajima, M.; Yoshida, R.; Miyanaga, A.; Abe, K.; Takahashi, Y.; Sugimoto, N.; Toyoizumi, H.; Nakai, H.; Kitaoka, M.; Taguchi, H. Functional and structural analysis of a beta-glucosidase involved in beta-1,2-glucan metabolism in Listeria innocua (2016), PLoS ONE, 11, e0148870 .